Curated chemical-gene interactions, Comparative Toxicogenomics Database
Organism: Cavia porcellus

Effects on cell and tissue processes:
- the compound affects regulation of blood pressure, in Dura Mater, Blood Vessels (PMID 11487512)
- the compound results in decreased vasodilation, in Dura Mater, Blood Vessels (PMID 11487512)

Compound: rizatriptan (MeSH C093622)
